MNXR193160: reaction in the MetaNetX namespace

Reaction: diphosphate + AMP + (3aS,4S,5R,7aS)-5-hydroxy-7a-methyl-1-oxo-octahydro-1H-indene-4-carboxyl-CoA = 3aalpha-H-4alpha-carboxy-5-hydroxy-7abeta-methylhexahydro-1-indanone + ATP + CoA
Mass and charge balanced.
Compounds:
- diphosphate (MNXM11; chebi:33019), HO7P2, charge -3, SMILES [H]OP(=O)([O-])OP(=O)([O-])[O-]
- AMP (MNXM728294; chebi:456215), C10H12N5O7P, charge -2, SMILES NC1=NC=NC2=C1N=CN2[C@@H]1O[C@H](COP(=O)([O-])[O-])[C@@H](O)[C@H]1O
- (3aS,4S,5R,7aS)-5-hydroxy-7a-methyl-1-oxo-octahydro-1H-indene-4-carboxyl-CoA (MNXM819090; chebi:167058), C32H46N7O19P3S, charge -4, SMILES CC(C)(COP(=O)([O-])OP(=O)([O-])OC[C@H]1O[C@@H](N2C=NC3=C2N=CN=C3N)[C@H](O)[C@@H]1OP(=O)([O-])[O-])[C@@H](O)C(=O)NCCC(=O)NCCSC(=O)[C@@H]1[C@H](O)CC[C@]2(C)C(=O)CC[C@@H]12
- 3aalpha-H-4alpha-carboxy-5-hydroxy-7abeta-methylhexahydro-1-indanone (MNXM14507; metacycM:CPD-13759), C11H15O4, charge -1, SMILES C[C@]12CC[C@@H](O)[C@@H](C(=O)[O-])[C@@H]1CCC2=O
- ATP (MNXM3; chebi:30616), C10H12N5O13P3, charge -4, SMILES NC1=NC=NC2=C1N=CN2[C@@H]1O[C@H](COP(=O)([O-])OP(=O)([O-])OP(=O)([O-])[O-])[C@@H](O)[C@H]1O
- CoA (MNXM727276; chebi:57287), C21H32N7O16P3S, charge -4, SMILES CC(C)(COP(=O)([O-])OP(=O)([O-])OC[C@H]1O[C@@H](N2C=NC3=C2N=CN=C3N)[C@H](O)[C@@H]1OP(=O)([O-])[O-])[C@@H](O)C(=O)NCCC(=O)NCCS
EC numbers: 6.2.1

The same reaction in each source database:
- MetaCyc RXN-21481: 3aalpha-H-4alpha-carboxy-5-hydroxy-7abeta-methylhexahydro-1-indanone + ATP + coenzyme A => (3aS,4S,5R,7aS)-5-hydroxy-7a-methyl-1-oxo-octahydro-1H-indene-4-carboxyl-CoA + AMP + diphosphate
